EC 1.13.11.58: linoleate 9S-lipoxygenase (BRENDA) (part 1 of 3)
Synonyms: 9-lipoxygenase, 9-LO, 9-LOX, 9S-lipoxygenase, AtLOX-1, AtLOX-5, AtLOX1, AtLOX5, CaLOX1, eLOX3, epidermal lipoxygenase-3, GhLOX1, L-2, linoleate 9-lipoxygenase, linoleate 9S-lipoxygenase, linoleate 9S-lipoxygenase 1, linoleate 9S-lipoxygenase 2, linoleate 9S-lipoxygenase 3, linoleate oxygen oxidoreductase, lipoxygenase, LOX, LOX1, LOX1.1, LOX1.3, LOX1:Md:1c, LOX1c, LoxA, Nb-9-LOX, Osr9-LOX1, plant LOX-1, POTLX-1, r9-LOX1, StLOX1, tuberization protein, type-1 9-LOX, ZmLOX3, ZmLOX5
KEGG pathways: Biosynthesis of secondary metabolites; Linoleic acid metabolism; alpha-Linolenic acid metabolism
MetaCyc pathways: 9-lipoxygenase and 9-allene oxide synthase pathway; 9-lipoxygenase and 9-hydroperoxide lyase pathway; alpha-linolenate metabolites biosynthesis; divinyl ether biosynthesis I; linoleate metabolites biosynthesis; vernolate biosynthesis III

Protein:
- Zea mays, Homo sapiens, Sphingopyxis macrogoltabida, Raphanus sativus, Myxococcus xanthus, Myxococcus xanthus DK1622 [Chechetkin 2009, Gao 2007, Gao 2008, Zheng 2010, Kim 2022, Wang 2019, An 2019, Battilani 2018, Tolley 2018]
- Giant Cavendishii AAA; Musa acuminata [Kuo 2006]
- L. Osbeck; Citrus sinensis [Ben-Hayyim 2001]
- Travellers Joy; Clematis vitalba [Hamberg M. 2004]
- cultivar Ailsa Craig; Solanum lycopersicum [Upadhyay 2019]
- cultivars Alphonso, Pairi and Kent; Mangifera indica [Deshpande 2017]
- cultivars Fupingjianshi and Ganmaokui; Diospyros kaki [Meng 2017]
- cv. Sun Smile; Ipomoea nil, Ipomoea nil Choisy [Nam 2012]
- gene Nb-9-LOX; Nicotiana benthamiana [Huang 2011]
- gene lox1; Arabidopsis thaliana [Vicente 2012]
- inbred lines B73 and W22; Zea mays [Woldemariam 2018]
- ssp. vulgaris; Beta vulgaris [Hamberg 2011]
- Lox (Q4FCM5) (collected in Shangrila County, Yunnan Province, China, gene AgLOX1); Cynanchum gracillimum [Li 2012]
- lox (Q9LEA9) (Mill.); Prunus dulcis, Prunus dulcis Mill. [Mita 2001]
- LOX1 (D3TTH9) (Nockwang); Capsicum annuum, Capsicum annuum Nockwang [Hwang 2010]
- LOX1 (Q06327); Arabidopsis thaliana [Boeglin 2008, Andreou 2008]
- LOX1 (Q06327), LOX5 (Q9LUW0); Arabidopsis thaliana [Bannenberg 2008, Vellosillo 2007]
- Lox1 (Q93WZ2) (cv. Reba B50 (Allen X stoneville 2B)); Gossypium hirsutum [Marmey 2007]
- LOX1.1 (P29114); Hordeum vulgare [Garbe 2006]
- LOX1.1 (P29114) (var. Thriumph); Hordeum vulgare [Doderer 1992]
- LOX1.1 (P29250); Oryza sativa [Roychowdhury 2016]
- LOX1.1 (P37831); Solanum tuberosum [Andreou 2008]
- LOX1.1 (P37831) (L. cv Desiree); Solanum tuberosum [Royo 1996]
- LOX1.1 (P38415); Solanum lycopersicum [Boeglin 2008]
- LOX1.3 (P09186); Glycine max [Saeed 2017, Zerangnasrabad 2021, ElBordiny 2018]
- LOX1.3 (Q43189); Solanum tuberosum [Rameshwari 2015]
- LOX1c (S4UL39) (LOX2:Md:1c); Malus domestica [Schiller 2015]
- LOX5 (A1XCI0); Zea mays [Park 2010]
- Os03g0699700 (Q76I22); Oryza sativa Japonica Group [Roychowdhury 2016]
- Os03g0699700 (Q76I22) (L. cv. Nipponbare); Oryza sativa [Mizuno 2003]
- Os03g0699700 (Q76I22) (cv. Xiushui 11); Oryza sativa Japonica Group [Zhou 2014]

Natural substrates and products:
- Nb-9-LOX possesses both 9-lipoxygenase and 13-lipoxygenase, EC 1.13.11.12, specificity, with high predominance for the 9-LOX function; Nicotiana benthamiana [Huang 2011]
- in chitosan-treated Adelostemma gracillimum seedlings 9-LOX-derived oxylipins, namely 9,10,11-trihydroxy-12-octadecenoic acid, accumulate; Cynanchum gracillimum [Li 2012]
- alpha-linolenate + O2 -> (9S,10E,12Z)-9-hydroperoxy-10,12-octadecadienoate; Ipomoea nil, Ipomoea nil Choisy [Nam 2012]
- alpha-linolenic acid + O2 -> (10E,12Z)-9-hydroperoxy-10,12,15-octadecatrienoic acid; Solanum tuberosum, Zea mays [Rameshwari 2015, Woldemariam 2018]
- linoleate + O2 -> (10E,12Z)-9-hydroperoxy-10,12-octadecadienoate; Capsicum annuum, Capsicum annuum Nockwang, Raphanus sativus, Zea mays [Hwang 2010, Wang 2019, Tolley 2018]
- linoleate + O2 -> (10E,12Z)-9-hydroperoxy-10,12-octadecadienoate (oxylipins produced by the 9-lipoxygenase pathway in Arabidopsis regulate lateral root development and defense responses through a specific signaling cascade); Arabidopsis thaliana [Vellosillo 2007]
- linoleate + O2 -> (9S,10E,12Z)-9-hydroperoxy-10,12-octadecadienoate; Nicotiana benthamiana, Arabidopsis thaliana, Malus domestica, Solanum lycopersicum [Huang 2011, Vicente 2012, Schiller 2015, Upadhyay 2019]
- linoleate + O2 -> (9S,10E,12Z)-9-hydroperoxy-10,12-octadecadienoate (oxylipins produced by the 9-lipoxygenase pathway in Arabidopsis regulate lateral root development and defense responses through a specific signaling cascade); Arabidopsis thaliana [Vellosillo 2007]
- linoleate + O2 -> (9S,10E,12Z)-9-hydroperoxy-10,12-octadecadienoate (regiospecificity of Nb-9-LOX, overview); Beta vulgaris [Hamberg 2011]

Substrates and products:
- arachidonic acid is a poor substrate; Arabidopsis thaliana [Bannenberg 2008]
- from arachidonate the wild-type enzyme forms 11-hydroxyeicosatetraenoic acid and 5-hydroxyeicosatetraenoic acid in essentially equal amounts (38-39%), 11% 8-hydroxyeicosatetraenoic acid, 4% 12-hydroxyeicosatetraenoic acid, 3% 15-hydroxyeicosatetraenoic acid and 2% 9-hydroxyeicosatetraenoic acid. Wild-type enzyme converts anandamide mainly to (11S)-hydroperoxyanandamide (71%), plus 16% (5S)-hydroperoxyanandamide. The mutant enzyme A564G forms two additional prominent products, 15-hydroperoxyanandamide (34%) and 9-hydroperoxyanandamide (19%). No activity detected with 1-palmitoyl-2-linoleoylphosphatidylcholine. A model is tested that predicts a relationship between substrate binding orientation and product stereochemistry; Solanum lycopersicum [Boeglin 2008]
- from arachidonate the wild-type enzyme forms 47% 11-hydroxyeicosatetraenoic acid, 23% 5-hydroxyeicosatetraenoic acid, 11% 9-hydroxyeicosatetraenoic acid, 9% 12-hydroxyeicosatetraenoic acid, 4.5% 8-hydroxyeicosatetraenoic acid and 4.5% 15-hydroxyeicosatetraenoic acid. Wild-type enzyme converts anandamide mainly to 11S-hydroperoxyanandamide (99.4%). The mutant A562G forms (11S)-hydroperoxyanandamide and (15R)-hydroperoxyanandamide in the ratio 3:2. No activity detected with 1-palmitoyl-2-linoleoylphosphatidylcholine. A model is tested that predicts a relationship between substrate binding orientation and product stereochemistry; Arabidopsis thaliana [Boeglin 2008]
- low activity with arachidonate, the C20 fatty acid is converted into a mixture of racemic products; Arabidopsis thaliana, Solanum tuberosum [Andreou 2008]
- regio- and stereospecificity analysis of isozyme substrate specificity, recombinant LOX1:Md:1a, LOX1:Md:1c, LOX2:Md:2a, and LOX2:Md:2b isozymes show 13/9-LOX, 9-LOX, 13/9-LOX and 13-LOX activity with linoleic acid, respectively. While products of LOX1:Md:1c and LOX2:Md:2b are S-configured, LOX1:Md:1a and LOX2:Md:2a form 13(R)-hydroperoxides as major products. Oxygenation in the carbon backbone of linoleic acid occurs either at carbon atom 9 (9-LOX) or 13 (13-LOX), forming the corresponding hydroperoxy derivatives, respectively. LOX enzymes are not perfectly specific and biocatalysts that produce more than 10% of the alternative regio-isomer are called dual positional specific LOX; Malus domestica [Schiller 2015]
- the enzyme catalyzes oxygenation at the n-12 position of C20 and C22 polyunsaturated fatty acids to form 9S- and 11S-hydroperoxy fatty acids, which are reduced to 9S- and 11S-hydroxy fatty acids by cysteine, respectively, and it catalyzes again oxygenation at the n-6 position of 11S-hydroxy fatty acids to form 9S,15S- and 11S,17S-dihydroxy fatty acids, respectively; Sphingopyxis macrogoltabida [Kim 2022]
- the enzyme converted linoleic and linolenic acids almost exclusively to their 9-hydroperoxides; Cynanchum gracillimum [Li 2012]
- (9E,11Z,14Z)-icosa-9,11,14-trienoic acid + O2 -> (9S,11Z,14Z)-9-hydroperoxyicosa-11,14-dienoic acid (good substrate); Homo sapiens [Zheng 2010]
- 12-hydroperoxy-cis,trans,cis-9,13,15-octadecatrienoic acid + O2 -> 12,13-epoxy-14-hydroxy-cis,cis-9,15-octadecadienoic acid; Myxococcus xanthus, Myxococcus xanthus DK1622 [An 2019]
- 9-hydroperoxy-cis,trans,cis-6,10,12-octadecatrienoic acid + O2 -> 9,10-epoxy-11-hydroxy-cis,cis-6,12-octadecadienoic acid; Myxococcus xanthus, Myxococcus xanthus DK1622 [An 2019]
- 9-hydroperoxy-trans,cis-10,12-octadecadienoic acid + O2 -> 9,10-epoxy-11-hydroxy-cis-12-octadecenoic acid; Myxococcus xanthus, Myxococcus xanthus DK1622 [An 2019]
- AA/Lyso-PA + O2 -> 15-HPETE/lyso-PA + 13-HPETE/lyso-PA + 15-HPETE/lyso-PA + 11-HPETE/lyso-PA + 5-HPETE/lyso-PA (product: 36%, 22%, 21% and 13% yield, respectively); Homo sapiens [Zheng 2010]
- alpha-linolenate + O2 -> (10E,12Z,15Z)-9-hydroperoxy-10,12,15-octadecatrienoate (product: 96% (10E,12Z,15Z)-9-hydroperoxy-10,12,15-octadecatrienoate and 2.1% (9Z,11E,15Z)-13-hydroperoxy-9,11,15-octadecatrienoate); Solanum tuberosum [Royo 1996]
- alpha-linolenate + O2 -> (10E,12Z,15Z)-9-hydroperoxy-10,12,15-octadecatrienoate (product: the R/S stereoconfiguration of the product is not determined); Musa acuminata [Kuo 2006]
- alpha-linolenate + O2 -> (9S,10E,12Z,15Z)-9-hydroperoxy-10,12,15-octadecatrienoate; Clematis vitalba [Hamberg M. 2004]
- alpha-linolenate + O2 -> (9S,10E,12Z,15Z)-9-hydroperoxy-10,12,15-octadecatrienoate (comparable oxygenase activity with either linoleic acid or linolenic acid; product: more than 96% of the substrate is converted to the the 9-positional hydroperoxide); Oryza sativa [Mizuno 2003]
- alpha-linolenate + O2 -> (9S,10E,12Z,15Z)-9-hydroperoxy-10,12,15-octadecatrienoate (comparable oxygenase activity with either linoleic acid or linolenic acid; product: the enzyme forms exclusively (9S,10E,12Z,15Z)-9-hydroperoxy-10,12,15-octadecatrienoate); Arabidopsis thaliana [Bannenberg 2008]
- alpha-linolenate + O2 -> (9S,10E,12Z,15Z)-9-hydroperoxy-10,12,15-octadecatrienoate (product: 12-, 13-, and 16-hydroperoxy-(10E,12Z,15Z)-octadecatrienoates are minor byproducts); Arabidopsis thaliana [Andreou 2008]
- alpha-linolenate + O2 -> ? (comparable oxygenase activity with either linoleic acid or linolenic acid; product: no product determined); Arabidopsis thaliana [Bannenberg 2008]
- alpha-linolenate -> (9S,10E,12Z,15Z)-9-hydroperoxy-10,12,15-octadecatrienoate (product: (9S,10E,12Z,15Z)-9-hydroperoxy-10,12,15-octadecatrienoate is the main product); Solanum tuberosum [Andreou 2008]
- alpha-linolenic acid + O2 -> 12-hydroperoxy-cis,trans,cis-9,13,15-octadecatrienoic acid; Myxococcus xanthus, Myxococcus xanthus DK1622 [An 2019]
- arachidonate + O2 -> ?; Capsicum annuum, Capsicum annuum Nockwang [Hwang 2010]
- arachidonic acid + O2 -> 5-HPETE + 7-HPETE + 9-HPETE (product: 22%, 25% and 29% yield, respectively); Homo sapiens [Zheng 2010]
- gamma-linoleic acid + O2 -> 9-hydroperoxy-cis,trans,cis-6,10,12-octadecatrienoic acid; Myxococcus xanthus, Myxococcus xanthus DK1622 [An 2019]
- gamma-linolenate + O2 -> (6Z,9S,10E,12Z)-9-hydroperoxy-6,10,12-octadecatrienoate (product: 72% (6Z,9S,10E,12Z)-9-hydroperoxy-10,12,15-octadecatrienoate, with racemic 6-, 10-, and 13-gamma-hydroperoxy-(10E,12Z,15Z)-octadecatrienoates as secondary products); Solanum tuberosum [Andreou 2008]
- gamma-linolenic acid + O2 -> 9 9-hydroperoxy-cis,trans,cis-6,10,12-octadecatrienoic acid; Myxococcus xanthus [An 2019]
- linoleate + O2 -> (10E,12Z)-9-hydroperoxy-10,12-octadecadienoate (linoleate (abundant in membrane lipids of tubers) is preferred to linolenate as substrate; product: the R/S stereoconfiguration of the product is not determined); Solanum tuberosum [Royo 1996]
- linoleate + O2 -> (10E,12Z)-9-hydroperoxy-10,12-octadecadienoate (product: (10E,12Z)-9-hydroperoxy-10,12-octadecadienoate is main product. The R/S stereoconfiguration of the product is not determined); Prunus dulcis, Prunus dulcis Mill. [Mita 2001]
- linoleate + O2 -> (10E,12Z)-9-hydroperoxy-10,12-octadecadienoate (product: no formation of 13-hydroperoxy-(10E,12Z)-octadecadienoate. The R/S stereoconfiguration of the product is not determined); Capsicum annuum, Capsicum annuum Nockwang [Hwang 2010]
- linoleate + O2 -> (10E,12Z)-9-hydroperoxy-10,12-octadecadienoate (product: the R/S stereoconfiguration of the product is not determined); Musa acuminata [Kuo 2006]
- linoleate + O2 -> (10E,12Z)-9-hydroperoxy-10,12-octadecadienoate (recombinant ZmLOX5 protein displays clear 9-LOX regiospecificity at both neutral and slightly alkaline pH; product: the R/S stereoconfiguration of the product is not determined); Zea mays [Park 2010]
- linoleate + O2 -> (9S,10E,12Z)-9-hydroperoxy-10,12-octadecadienoate; Clematis vitalba [Hamberg M. 2004]
- linoleate + O2 -> (9S,10E,12Z)-9-hydroperoxy-10,12-octadecadienoate (9-lipoxygenase does not utilize docosadienoic acid and catalyzes eicosadienoic acid dioxygenation 20fold slower than linoleic acid dioxygenation; product: the enzyme specifically forms the S-stereoisomer); Zea mays [Chechetkin 2009]
- linoleate + O2 -> (9S,10E,12Z)-9-hydroperoxy-10,12-octadecadienoate (comparable oxygenase activity with either linoleic acid or linolenic acid); Oryza sativa [Mizuno 2003]
- linoleate + O2 -> (9S,10E,12Z)-9-hydroperoxy-10,12-octadecadienoate (comparable oxygenase activity with either linoleic acid or linolenic acid; product: the enzyme forms exclusively (9S,10E,12Z)-9-hydroperoxy-10,12-octadecadienoate); Arabidopsis thaliana [Bannenberg 2008]
- linoleate + O2 -> (9S,10E,12Z)-9-hydroperoxy-10,12-octadecadienoate (low catalytic activity with complex substrates as compared to free linoleic acid. Residual relative activities lower than 1% with the substrates dilinolein, trilinolein, and 1-palmitoyl-2-linoleoyl-glycero-3-phosphocholine and with extracted lipids from malt confirm this supposition. However, LOX1 catalyzes HPODE formation from PamLinGroPCho with high regioselectivity (9-hydroperoxy-(10E,12Z)-octadecadienoate:13-hydroperoxy-(10E,12Z)-octadecadienoate) and high (9S)-hydroperoxy-(10E,12Z)-octadecadienoate stereoselectivity (S:R) (92:8)); Hordeum vulgare [Garbe 2006]
- linoleate + O2 -> (9S,10E,12Z)-9-hydroperoxy-10,12-octadecadienoate (product: 98% (10E,12Z)-9-hydroperoxy-10,12-octadecadienoate, almost exclusively S stereoconfiguration. (9Z,11E,13S)-13-hydroperoxy-9,11-octadecadienoate is a minor byproduct); Solanum tuberosum [Andreou 2008]
- linoleate + O2 -> (9S,10E,12Z)-9-hydroperoxy-10,12-octadecadienoate (product: the main product (94%) is (10E,12Z)-9-hydroperoxy-10,12-octadecadienoate, primarily S configuration); Arabidopsis thaliana [Andreou 2008]
- linoleate + O2 -> (9S,10E,12Z)-9-hydroperoxy-10,12-octadecadienoate (product: the product of the wild-type enzyme is 98.8% (9S,10E,12Z)-9-hydroperoxy-10,12-octadecadienoate and 1.2% (9Z,11E,13S)-13-hydroperoxy-9,11-octadecadienoate. The product of mutant enzyme A562G is 68.9% (9S,10E,12Z)-9-hydroperoxy-10,12-octadecadienoate and 31.1% (9Z,11E,13S)-13-hydroperoxy-9,11-octadecadienoate); Arabidopsis thaliana [Boeglin 2008]
- linoleate + O2 -> (9S,10E,12Z)-9-hydroperoxy-10,12-octadecadienoate (product: the product of the wild-type enzyme is 99.1% (9S,10E,12Z)-9-hydroperoxy-10,12-octadecadienoate and 0.9% (9Z,11E,13S)-13-hydroperoxy-9,11-octadecadienoate. The product of mutant enzyme A564G is 59.9% (9S,10E,12Z)-9-hydroperoxy-10,12-octadecadienoate and 40.1% (9Z,11E,13S)-13-hydroperoxy-9,11-octadecadienoate); Solanum lycopersicum [Boeglin 2008]
- linoleate + O2 -> (9S,10E,12Z)-9-hydroperoxy-10,12-octadecadienoate (regiospecificity of Nb-9-LOX, overview); Nicotiana benthamiana [Huang 2011]
- linoleate + O2 -> (9S,10E,12Z)-9-hydroperoxy-10,12-octadecadienoate (the enzyme specifically forms the 9-H(p)ODE isomer by 99.5%, 97.7% of which is in S-form); Malus domestica [Schiller 2015]
- linoleic acid + O2 -> (9S,10E,12Z)-9-hydroperoxy-10,12-octadecadienoate; Mangifera indica [Deshpande 2017]
- linoleic acid + O2 -> 9-hydroperoxy-trans,cis-10,12-octadecadienoic acid; Myxococcus xanthus [An 2019]
- linolenic acid + O2 -> 9-hydroperoxy-6,10,12-octadecatrienoate; Mangifera indica [Deshpande 2017]
- linolenic acid + O2 -> 9-hydroperoxy-trans,cis-10,12-octadecadienoic acid; Myxococcus xanthus [An 2019]

Metals and ions:
- Fe2+ (1 metal ion per subunit); Solanum tuberosum [Rameshwari 2015]
- Fe2+ (contains Fe2+); Homo sapiens [Zheng 2010]

Activators (+):
- 13S-HPODE; Homo sapiens [Zheng 2010]

Inhibitors (-):
- not inhibitory: O-geranyl substituents at positions 5 and 6 of 3-acetylcoumarin; Glycine max [Zerangnasrabad 2021]
- 1-[5-(2-phenyl-1H-indol-3-yl)-3-(pyridin-3-yl)-4,5-dihydro-1H-pyrazol-1-yl]ethan-1-one; Glycine max [ElBordiny 2018]
- 2-phenyl-3-[3-(pyridin-3-yl)-4,5-dihydro-1H-pyrazol-5-yl]-1H-indole (most potent inhibitor tested); Glycine max [ElBordiny 2018]
- 2-phenyl-3-[3-(pyridin-4-yl)-4,5-dihydro-1,2-oxazol-5-yl]-1H-indole; Glycine max [ElBordiny 2018]
- 4-methyl-2-(4-methylpiperazinyl)pyrimido[4,5-b]benzothiazine; Glycine max [Zerangnasrabad 2021]
- 5-farnesyloxycoumarin; Glycine max [Zerangnasrabad 2021]
- 6-farnesyloxycoumarin; Glycine max [Zerangnasrabad 2021]
- 7-farnesyloxy-3-acetylcoumarin; Glycine max [Zerangnasrabad 2021]
- 7-farnesyloxycoumarin; Glycine max [Zerangnasrabad 2021]
- 7-geranyloxy-3-acetylcoumarin; Glycine max [Zerangnasrabad 2021]
- 8-farnesyloxy-3-acetylcoumarin; Glycine max [Zerangnasrabad 2021]
- 8-farnesyloxycoumarin; Glycine max [Zerangnasrabad 2021]
- 8-geranyloxy-3-acetylcoumarin; Glycine max [Zerangnasrabad 2021]
- ethyl 2-[(2E)-2-benzylidenehydrazinyl]-4-methyl-1,3-thiazole-5-carboxylate (compound exhibits dual inhibitory activity against both 15-LOX and bovine carbonic anhydrase II); Glycine max [Saeed 2017]
- ethyl 4-methyl-2-[(2E)-2-[(3-nitrophenyl)methylidene]hydrazinyl]-1,3-thiazole-5-carboxylate; Glycine max [Saeed 2017]

IC50:
- 0.00012 mM for ethyl 2-[(2E)-2-benzylidenehydrazinyl]-4-methyl-1,3-thiazole-5-carboxylate (pH 8.0, 25°C); Glycine max [Saeed 2017]
- 0.00021 mM for ethyl 4-methyl-2-[(2E)-2-[(3-nitrophenyl)methylidene]hydrazinyl]-1,3-thiazole-5-carboxylate (pH 8.0, 25°C); Glycine max [Saeed 2017]
- 0.00068 mM for 7-farnesyloxy-3-acetylcoumarin (pH 7, 30°C); Glycine max [Zerangnasrabad 2021]
- 0.0008 mM for 5-farnesyloxycoumarin (pH 7, 30°C); Glycine max [Zerangnasrabad 2021]
- 0.00146 mM for 8-farnesyloxy-3-acetylcoumarin (pH 7, 30°C); Glycine max [Zerangnasrabad 2021]
- 0.0021 mM for 6-farnesyloxycoumarin (pH 7, 30°C); Glycine max [Zerangnasrabad 2021]
- 0.0031 mM for 7-farnesyloxycoumarin (pH 7, 30°C); Glycine max [Zerangnasrabad 2021]
- 0.0033 mM for 7-geranyloxy-3-acetylcoumarin (pH 7, 30°C); Glycine max [Zerangnasrabad 2021]
- 0.00384 mM for 2-phenyl-3-[3-(pyridin-3-yl)-4,5-dihydro-1H-pyrazol-5-yl]-1H-indole (pH not specified in the publication, temperature not specified in the publication); Glycine max [ElBordiny 2018]
- 0.0041 mM for 8-geranyloxy-3-acetylcoumarin (pH 7, 30°C); Glycine max [Zerangnasrabad 2021]
- 0.00456 mM for 1-[5-(2-phenyl-1H-indol-3-yl)-3-(pyridin-3-yl)-4,5-dihydro-1H-pyrazol-1-yl]ethan-1-one (pH not specified in the publication, temperature not specified in the publication); Glycine max [ElBordiny 2018]
- 0.00489 mM for 2-phenyl-3-[3-(pyridin-4-yl)-4,5-dihydro-1,2-oxazol-5-yl]-1H-indole (pH not specified in the publication, temperature not specified in the publication); Glycine max [ElBordiny 2018]
- 0.0058 mM for 8-farnesyloxycoumarin (pH 7, 30°C); Glycine max [Zerangnasrabad 2021]
- 0.018 mM for 4-methyl-2-(4-methylpiperazinyl)pyrimido[4,5-b]benzothiazine (pH 7, 30°C); Glycine max [Zerangnasrabad 2021]

KM:
- Michaelis-Menten kinetics; Malus domestica [Schiller 2015]
- 0.0039 mM for linoleate (pH 6.0, 35°C, recombinant enzyme); Nicotiana benthamiana [Huang 2011]
- 0.0203 mM for arachidonate (pH 6.5, 25°C); Capsicum annuum [Hwang 2010]
- 0.05 mM for 9E,11Z,14Z-20:3omega6 (at pH 7.5 and 22°C); Homo sapiens [Zheng 2010]
- 0.06 mM for linolenic acid (at pH 7.0 and 30°C); Mangifera indica [Deshpande 2017]
- 0.073 mM for gamma-linolenic acid (at pH 8.5 and 35°C); Myxococcus xanthus [An 2019]
- 0.081 mM for alpha-linolenic acid (at pH 8.5 and 35°C); Myxococcus xanthus [An 2019]
- 0.114 mM for linoleate (pH 6.5, 25°C); Capsicum annuum [Hwang 2010]
- 0.15 mM for linoleate (pH 6.3, 28°C); Musa acuminata [Kuo 2006]
- 0.33 mM for linoleic acid (at pH 8.5 and 35°C); Myxococcus xanthus [An 2019]
- 0.35 mM for linoleic acid (at pH 7.0 and 30°C); Mangifera indica [Deshpande 2017]

kcat:
- 0.81 s-1 for gamma-linolenic acid (at pH 8.5 and 35°C); Myxococcus xanthus [An 2019]
- 1.27 s-1 for alpha-linolenic acid (at pH 8.5 and 35°C); Myxococcus xanthus [An 2019]
- 1.3 s-1 for arachidonate (pH 6.5, 25°C); Capsicum annuum [Hwang 2010]
- 1.6 s-1 for 9E,11Z,14Z-20:3omega6 (at pH 7.5 and 22°C); Homo sapiens [Zheng 2010]
- 310 s-1 for linoleate; Arabidopsis thaliana [Boeglin 2008]
- 390 s-1 for linoleate; Solanum lycopersicum [Boeglin 2008]
- 7.95 s-1 for linoleic acid (at pH 8.5 and 35°C); Myxococcus xanthus [An 2019]
- 8.7 s-1 for linoleate (pH 6.5, 25°C); Capsicum annuum [Hwang 2010]

kcat/KM:
- 0.062 mM-1 s-1 for arachidonate (pH 6.5, 25°C); Capsicum annuum [Hwang 2010]
- 0.076 mM-1 s-1 for linoleate (pH 6.5, 25°C); Capsicum annuum [Hwang 2010]
- 11.05 mM-1 s-1 for gamma-linolenic acid (at pH 8.5 and 35°C); Myxococcus xanthus [An 2019]
- 15.7 mM-1 s-1 for alpha-linolenic acid (at pH 8.5 and 35°C); Myxococcus xanthus [An 2019]
- 24.1 mM-1 s-1 for linoleic acid (at pH 8.5 and 35°C); Myxococcus xanthus [An 2019]

References:
[Doderer 1992] Doderer, A.; Kokkelink, I.; van der Veen, S.; Valk, B.E.; Schram, A.W.; Douma, A.C. Purification and characterization of two lipoxygenase isoenzymes from germinating barley (1992), Biochim. Biophys. Acta, 1120, 97-104.
[Kuo 2006] Kuo, J.M.; Hwang, A.; Yeh, D.B.; Pan, M.H.; Tsai, M.L.; Pan, B.S. Lipoxygenase from banana leaf: purification and characterization of an enzyme that catalyzes linoleic acid oxygenation at the 9-position (2006), J. Agric. Food Chem., 54, 3151-3156.
[Garbe 2006] Garbe, L.A.; Barbosa de Almeida, R.; Nagel, R.; Wackerbauer, K.; Tressl, R. Dual positional and stereospecificity of lipoxygenase isoenzymes from germinating barley (green malt): biotransformation of free and esterified linoleic acid (2006), J. Agric. Food Chem., 54, 946-955.
[Chechetkin 2009] Chechetkin, I.R.; Osipova, E.V.; Tarasova, N.B.; Mukhitova, F.K.; Hamberg, M.; Gogolev, Y.V.; Grechkin, A.N. Specificity of oxidation of linoleic acid homologs by plant lipoxygenases (2009), Biochemistry, 74, 855-861.
[Mita 2001] Mita, G.; Gallo, A.; Greco, V.; Zasiura, C.; Casey, R.; Zacheo, G.; Santino, A. Molecular cloning and biochemical characterization of a lipoxygenase in almond (Prunus dulcis) seed (2001), Eur. J. Biochem., 268, 1500-1507.
[Royo 1996] Royo, J.; Vancanneyt, G.; Perez, A.G.; Sanz, C.; Störmann, K.; Rosahl, S.; Sanchez-Serrano, J.J. Characterization of three potato lipoxygenases with distinct enzymatic activities and different organ-specific and wound-regulated expression patterns (1996), J. Biol. Chem., 271, 21012-21009.
[Hamberg M. 2004] Hamberg M. Isolation and structures of two divinyl ether fatty acids from Clematis vitalba (2004), Lipids, 39, 565-569.
[Boeglin 2008] Boeglin, W.E.; Itoh, A.; Zheng, Y.; Coffa, G.; Howe, G.A.; Brash, A.R. Investigation of substrate binding and product stereochemistry issues in two linoleate 9-lipoxygenases (2008), Lipids, 43, 979-987.
[Andreou 2008] Andreou, A.Z.; Hornung, E.; Kunze, S.; Rosahl, S.; Feussner, I. On the substrate binding of linoleate 9-lipoxygenases (2008), Lipids, 44, 207-215.
[Bannenberg 2008] Bannenberg, G.; Martínez, M.; Hamberg, M.; Castresana, C. Diversity of the enzymatic activity in the lipoxygenase gene family of Arabidopsis thaliana (2008), Lipids, 44, 85-95.
[Gao 2007] Gao, X.; Shim, W.B.; G๖bel, C.; Kunze, S.; Feussner, I.; Meeley, R.; Balint-Kurti, P.; Kolomiets, M. Disruption of a maize 9-lipoxygenase results in increased resistance to fungal pathogens and reduced levels of contamination with mycotoxin fumonisin (2007), Mol. Plant Microbe Interact., 20, 922-933.
[Gao 2008] Gao, X.; Starr, J.; G๖bel, C.; Engelberth, J.; Feussner, I.; Tumlinson, J.; Kolomiets, M. Maize 9-lipoxygenase ZmLOX3 controls development, root-specific expression of defense genes, and resistance to root-knot nematodes (2008), Mol. Plant Microbe Interact., 21, 98-109.
[Mizuno 2003] Mizuno, K.; Iida, T.; Takano, A.; Yokoyama, M.; Fujimura, T. A new 9-lipoxygenase cDNA from developing rice seeds (2003), Plant Cell Physiol., 44, 1168-1175.
[Vellosillo 2007] Vellosillo, T.; Martínez, M.; Lopez, M.A.; Vicente, J.; Cascon, T.; Dolan, L.; Hamberg, M.; Castresana, C. Oxylipins produced by the 9-lipoxygenase pathway in Arabidopsis regulate lateral root development and defense responses through a specific signaling cascade (2007), Plant Cell, 19, 831-846.
[Marmey 2007] Marmey, P.; Jalloul, A.; Alhamdia, M.; Assigbetse, K.; Cacas, J.L.; Voloudakis, A.E.; Champion, A.; Clerivet, A.; Montillet, J.L.; Nicole, M. The gene is associated with the hypersensitive reaction of cotton Gossypium hirsutum to Xanthomonas campestris pv malvacearum (2007), Plant Physiol. Biochem., 45, 596-606.
[Hwang 2010] Hwang, I.S.; Hwang, B.K. The pepper 9-lipoxygenase gene CaLOX1 functions in defense and cell death responses to microbial pathogens (2010), Plant Physiol., 152, 948-967.
[Ben-Hayyim 2001] Ben-Hayyim, G.; Gueta-Dahan, Y.; Avsian-Kretchmer, O.; Weichert, H.; Feussner, I. Preferential induction of a 9-lipoxygenase by salt in salt-tolerant cells of Citrus sinensis L. Osbeck (2001), Planta, 212, 367-375.
[Park 2010] Park, Y.S.; Kunze, S.; Ni, X.; Feussner, I.; Kolomiets, M.V. Comparative molecular and biochemical characterization of segmentally duplicated 9-lipoxygenase genes ZmLOX4 and ZmLOX5 of maize (2010), Planta, 231, 1425-1437.
[Huang 2011] Huang, F.C.; Schwab, W. Cloning and characterization of a 9-lipoxygenase gene induced by pathogen attack from Nicotiana benthamiana for biotechnological application (2011), BMC Biotechnol., 11, 30.
[Li 2012] Li, J.; Zhao, P.J.; Ma, C.L.; Zeng, Y. A chitosan induced 9-lipoxygenase in Adelostemma gracillimum seedlings (2012), Int. J. Mol. Sci., 13, 540-551.
[Nam 2012] Nam, K.H.; Yoshihara, T. Interactions among LOX metabolites regulate temperature-mediated flower bud formation in morning glory (Pharbitis nil) (2012), J. Plant Physiol., 169, 1815-1820.
[Hamberg 2011] Hamberg, M.; Olsson, U. Efficient and specific conversion of 9-lipoxygenase hydroperoxides in the beetroot. Formation of pinellic acid (2011), Lipids, 46, 873-878.
[Vicente 2012] Vicente, J.; Cascon, T.; Vicedo, B.; Garcia-Agustin, P.; Hamberg, M.; Castresana, C. Role of 9-lipoxygenase and alpha-dioxygenase oxylipin pathways as modulators of local and systemic defense (2012), Mol. Plant, 5, 914-928.
[Zheng 2010] Zheng, Y.; Brash, A.R. Dioxygenase activity of epidermal lipoxygenase-3 unveiled: typical and atypical features of its catalytic activity with natural and synthetic polyunsaturated fatty acids (2010), J. Biol. Chem., 285, 39866-39875.
[Roychowdhury 2016] Roychowdhury, M.; Li, X.; Qi, H.; Li, W.; Sun, J.; Huang, C.; Wu, D. Functional characterization of 9-/13-LOXs in rice and silencing their expressions to improve grain qualities (2016), BioMed Res. Int., 2016, 4275904 .
[Schiller 2015] Schiller, D.; Contreras, C.; Vogt, J.; Dunemann, F.; Defilippi, B.G.; Beaudry, R.; Schwab, W. A dual positional specific lipoxygenase functions in the generation of flavor compounds during climacteric ripening of apple (2015), Hortic. Res., 2, 15003-15015 .
[Rameshwari 2015] Rameshwari, R.; Madhu, S.; Prasad, V.; Chapadgaonkar, S. Computational analysis of tuberization protein linoleate 9S-lipoxygenase 3 from Solanum tuberosum (2015), Int. J. ChemTech Res., 8, 294-310 .
[Zhou 2014] Zhou, G.; Ren, N.; Qi, J.; Lu, J.; Xiang, C.; Ju, H.; Cheng, J.; Lou, Y. The 9-lipoxygenase Osr9-LOX1 interacts with the 13-lipoxygenase-mediated pathway to regulate resistance to chewing and piercing-sucking herbivores in rice (2014), Physiol. Plant., 152, 59-69 .
[Saeed 2017] Saeed, A.; Khan, S.U.; Mahesar, P.A.; Channar, P.A.; Shabir, G.; Iqbal, J. Substituted (E)-2-(2-benzylidenehydrazinyl)-4-methylthiazole-5-carboxylates as dual inhibitors of 15-lipoxygenase & carbonic anhydrase II synthesis, biochemical evaluation and docking studies (2017), Biochem. Biophys. Res. Commun., 482, 176-181 .
[Kim 2022] Kim, S.E.; Lee, J.; An, J.U.; Kim, T.H.; Oh, C.W.; Ko, Y.J.; Krishnan, M.; Choi, J.; Yoon, D.Y.; Kim, Y.; Oh, D.K. Regioselectivity of an arachidonate 9S-lipoxygenase from Sphingopyxis macrogoltabida that biosynthesizes 9S,15S- and 11S,17S-dihydroxy fatty acids from C20 and C22 polyunsaturated fatty acids (2022), Biochim. Biophys. Acta Mol. Cell Biol. Lipids, 1867, 159091 .
[Zerangnasrabad 2021] Zerangnasrabad, S.; Jabbari, A.; Khavari Moghadam, E.; Sadeghian, H.; Seyedi, S.M. Design, synthesis, and structure-activity relationship study of O-prenylated 3-acetylcoumarins as potent inhibitors of soybean 15-lipoxygenase (2021), Drug Dev. Res., 82, 826-834 .
[ElBordiny 2018] ElBordiny, H.S.; El-Miligy, M.M.; Kassab, S.E.; Daabees, H.; Mohamed Ali, W.A.; Abdelhamid Mohamed El-Hawash, S. Design, synthesis, biological evaluation and docking studies of new 3-(4,5-dihydro-1H-pyrazol/isoxazol-5-yl)-2-phenyl-1H-indole derivatives as potent antioxidants and 15-lipoxygenase inhibitors (2018), Eur. J. Med. Chem., 145, 594-605 .
[Upadhyay 2019] Upadhyay, R.K.; Handa, A.K.; Mattoo, A.K. Transcript abundance patterns of 9- and 13-lipoxygenase subfamily gene members in response to abiotic stresses (heat, cold, drought or salt) in tomato (Solanum lycopersicum L.) highlights member-specific dynamics relevant to each stress (2019), Genes (Basel), 10, 683 .
[Meng 2017] Meng, K.; Hou, Y.; Han, Y.; Ban, Q.; He, Y.; Suo, J.; Rao, J. Exploring the functions of 9-lipoxygenase (DkLOX3) in ultrastructural changes and hormonal stress response during persimmon fruit storage (2017), Int. J. Mol. Sci., 18, 589 .
[Wang 2019] Wang, J.; Hu, T.; Wang, W.; Hu, H.; Wei, Q.; Wei, X.; Bao, C. Bioinformatics analysis of the lipoxygenase gene family in radish (Raphanus sativus) and functional characterization in response to abiotic and biotic stresses (2019), Int. J. Mol. Sci., 20, 6095 .
[An 2019] An, J.U.; Lee, I.G.; Ko, Y.J.; Oh, D.K. Microbial synthesis of linoleate 9S-lipoxygenase derived plant C18 oxylipins from C18 polyunsaturated fatty acids (2019), J. Agric. Food Chem., 67, 3209-3219 .
[Battilani 2018] Battilani, P.; Lanubile, A.; Scala, V.; Reverberi, M.; Gregori, R.; Falavigna, C.; Dallasta, C.; Park, Y.S.; Bennett, J.; Borrego, E.J.; Kolomiets, M.V. Oxylipins from both pathogen and host antagonize jasmonic acid-mediated defence via the 9-lipoxygenase pathway in Fusarium verticillioides infection of maize (2018), Mol. Plant Pathol., 19, 2162-2176 .
[Deshpande 2017] Deshpande, A.B.; Chidley, H.G.; Oak, P.S.; Pujari, K.H.; Giri, A.P.; Gupta, V.S. Isolation and characterization of 9-lipoxygenase and epoxide hydrolase 2 genes Insight into lactone biosynthesis in mango fruit (Mangifera indica L.) (2017), Phytochemistry, 138, 65-75 .
[Tolley 2018] Tolley, J.; Nagashima, Y.; Gorman, Z.; Kolomiets, M.; Koiwa, H. Isoform-specific subcellular localization of Zea mays lipoxygenases and oxo-phytodienoate reductase 2 (2018), Plant Gene, 13, 36-41 .
[Woldemariam 2018] Woldemariam, M.; Ahern, K.; Jander, G.; Tzin, V. A role for 9-lipoxygenases in maize defense against insect herbivory (2018), Plant Signal. Behav., 13, e1422462 .